uni (ZFIN:ZDB-GENE-070117-2449)
GO-CAM causal activity model. Organism: Danio rerio.

Annotated activities:
- ZDB-GENE-070117-2449 acts causally upstream of or within developmental pigmentation [mutant phenotype: PMID 9007256]